Tetrachloroethylene
Homo sapiens, Comparative Toxicogenomics Database, MeSH D013750

Tetrachloroethylene results in increased expression of mRNA:
- BIRC5, CCNB2, CDC25B, CKS2, KIF2C, MAPRE2, NCAPG, NEK2, NUSAP1, PAK3, PBK, PTTG1, RAD50, SHC1, SPAG5, TPX2 (PMID 19031421)
- EPHA5, MAPK14, MMP17, MX1 (PMID 16010555)

Tetrachloroethylene results in decreased expression of mRNA:
- CASP10, INSIG1, ISG15, MMP3 (PMID 16010555)
- CRYAA (PMID 19031421)

Tetrachloroethylene results in decreased expression of protein:
- FOS, JUN (PMID 16010555)
- BCL2 (PMID 12160929)
- IFNG (PMID 12112628)

Tetrachloroethylene affects the expression of protein:
- BAX, BCL2 (PMID 16010555)

Tetrachloroethylene results in increased activity of protein:
- BAX (PMID 12160929)
- CASP3 (PMID 23559643)

Tetrachloroethylene results in increased expression of protein:
- BAX, TP53 (PMID 12160929)

Tetrachloroethylene results in increased secretion of protein:
- ALB (PMID 15895243)

Tetrachloroethylene results in decreased activity of protein:
- CAT (PMID 16169704)

Tetrachloroethylene metabolite results in increased activity of protein:
- PPARA (PMID 10581215)

Interactions in context:
- Tetrachloroethylene inhibits the reaction [Acetylcholine results in increased activity of [CHRNA3 protein binds to CHRNB2 protein]] (PMID 15885267)
- Tetrachloroethylene inhibits the reaction [Acetylcholine results in increased activity of [CHRNA4 protein binds to CHRNB2 protein]] (PMID 15885267)
- Tetrachloroethylene inhibits the reaction [Acetylcholine results in increased activity of CHRNA7 protein] (PMID 15885267)
- CYP1A2 protein results in increased metabolism of Tetrachloroethylene (PMID 11684365)
- CYP2B6 protein results in increased metabolism of Tetrachloroethylene (PMID 11684365)
- CYP2C8 protein results in increased metabolism of Tetrachloroethylene (PMID 11684365)
- CYP2E1 protein results in increased oxidation of Tetrachloroethylene (PMID 29897530)
- [CYP2E1 protein results in increased oxidation of Tetrachloroethylene] which results in increased abundance of Trichloroacetic Acid (PMID 29897530)

Effects on cell and tissue processes:
- [Tetrachloroethylene results in increased cellular response to oxidative stress] which results in increased abundance of Glutathione, in B-Lymphocytes (PMID 35156261)
- [Tetrachloroethylene results in increased cellular response to oxidative stress] which results in increased abundance of Glutathione Disulfide, in B-Lymphocytes (PMID 35156261)
- [Tetrachloroethylene results in increased cellular response to oxidative stress] which results in increased abundance of Reactive Oxygen Species, in B-Lymphocytes (PMID 35156261)
- Tetrachloroethylene results in decreased learning or memory, in Brain (PMID 22522125)
- [Tetrachloroethylene results in increased membrane lipid catabolic process] which results in increased abundance of Malondialdehyde, in B-Lymphocytes (PMID 35156261)
- Acetylcysteine inhibits the reaction [Tetrachloroethylene results in decreased positive regulation of cell population proliferation], in Jurkat Cells (PMID 23559643)
- Tetrachloroethylene results in decreased positive regulation of cell population proliferation, in Jurkat Cells (PMID 23559643)
- Tetrachloroethylene results in increased positive regulation of cytosolic calcium ion concentration, in Jurkat Cells (PMID 23559643)
- Tetrachloroethylene results in increased positive regulation of reactive oxygen species biosynthetic process, in Jurkat Cells (PMID 23559643)
- Tetrachloroethylene results in decreased visual learning, in Brain (PMID 22522125)
